Biopterin recycling

Organism: Mus musculus
Source: MouseCyc (gene list; steps from MetaCyc)

Identifier: PWY3DJ-35549

Genes (3): Pcbd1, Pcbd2, Qdpr
